CYP710A4, cytochrome P450 710A4 (Arabidopsis thaliana)
======================================================

Lipid-related gene in the LIPID MAPS Proteome Database (LMP010068). Gene ID 817435. UniProt Q9ZV28.

Synonyms: cytochrome P450; F8N16.15; F8N16_15; family 710; polypeptide 4; subfamily A
Alternate names: cytochrome P450 710A4
EC Number: 1.14.-.-
Summary: member of CYP710A
Cofactor: Name=heme; Xref=ChEBI:CHEBI:30413; Evidence={ECO:0000250};
Function: Required to form the C-22 double bond in the sterol side chain. Possesses C-22 desaturase activity toward beta-sitosterol and produces stigmasterol. {ECO:0000269 PubMed:17909855}.
Pathway: Steroid biosynthesis; sterol biosynthesis.
Similarity: Belongs to the cytochrome P450 family. {ECO:0000305}.
Subcellular Location: Membrane {ECO:0000305}; Single-pass membrane protein {ECO:0000305}.
KEGG pathways: Biosynthesis of secondary metabolites; Steroid biosynthesis
BioCyc pathways: plant sterol biosynthesis
GO function: C-22 sterol desaturase activity (IDA); heme binding (IEA); iron ion binding (IEA); monooxygenase activity (IEA)
GO process: sterol biosynthetic process (IEA)
GO component: integral component of membrane (IEA)
Domains: Cytochrome P450; Cytochrome P450, E-class, group I; Cytochrome P450, conserved site